# LexA regulon

Organism: Cellvibrio japonicus Ueda107
Source: RegPrecise 3
Regulator type: Transcription factor
Regulation mode: repressor
Size: 6 genes in 4 operons
Method: comparative genomics reconstruction; positions are relative to the first gene's start codon

Regulated operons:
- recA-recX. Site: CACTGTATAAATTACTAGTA at -126 (score 5.2). Genes: recA (CJA_2230): Recombinase A; recX (CJA_2228): Regulatory protein RecX.
- lexA-sulA. Site: AACTGTATAAATACACAGAA at -32 (score 5.9). Genes: lexA (CJA_1697): SOS-response repressor and protease LexA (EC 3.4.21.88); sulA (CJA_1696): Cell division inhibitor sulA.
- recN. Site: TACTGTATAAACAGACAGAT at -49 (score 5.8). Genes: recN (CJA_3351): DNA repair protein RecN.
- PF04055. Site: TACTGTATATGCATACAGAT at 97 (score 5.7). Genes: PF04055 (CJA_3708): DNA repair photolyase.

Biological process: SOS response
Effector: DNA damage
Regulator family: LexA
Regulator locus tag: CJA_1697
Regulog: LexA - Oceanospirillales/Alteromonadales
